MNXR184007: reaction in the MetaNetX namespace

Reaction: 5Prime-OH-Terminated-RNAs (MNXM729272) + a [pre-mRNA]-3'-adenosine-3'-phosphate (MNXM744004) = RNA-Containing-Adenosine (MNXM744352) + H2O (WATER)
Not balanced or not checked.
EC numbers: 3.1.27.4 (Transferred entry: 4.6.1.20)

The same reaction in each source database:
- ModelSEED rxn41361: H2O + RNA-Containing-Adenosine = H+ + 5Prime-OH-Terminated-RNAs + RNA-3prime-Adenosine-3prime-P
